p23 protein complex
Homo sapiens, CORUM

Functions: protein binding; regulation of programmed cell death
Disease: The expression of p23 is increased after rat focal cerebral ischemia.DHNRPA2B1 is clinical marker of early lung cancer detection (PMID:10632338).
Purification: coimmunoprecipitation; mass spectrometry studies of complexes
Reference: PMID 14675759

Subunits (3):
- HNRNPA2B1 (heterogeneous nuclear ribonucleoprotein A2/B1): Heterogeneous nuclear ribonucleoproteins A2/B1
- PDCD6 (programmed cell death 6): Programmed cell death protein 6
- PTGES3 (prostaglandin E synthase 3): Prostaglandin E synthase 3
